MNXR186311: oligo-alginate lyase

Reaction: 4-deoxy-L-erythro-hex-4-enopyranuronate (MNXM147828) = CPD-12981 (MNXM507015)
Not balanced or not checked.
Compounds:
- 4-deoxy-L-erythro-hex-4-enopyranuronate (MNXM147828; chebi:195276), C6H7O6, charge -1, SMILES O=C([O-])C1=C[C@H](O)[C@H](O)C(O)O1
- CPD-12981 (MNXM507015; seedM:cpd23673), C6H6O6*, charge -1, SMILES [*]O[C@@H]1OC(C(=O)[O-])=C[C@H](O)[C@@H]1O
EC numbers: 4.2.2.26 (oligo-alginate lyase)

The same reaction in each source database:
- ModelSEED rxn45454: CPD-12981 = 4-deoxy-L-erythro-hex-4-enopyranuronate
